Pathway figure: Proposed model of HDAC10 regulation in G2/M transition
Paper: Histone Deacetylase 10 Regulates the Cell Cycle G2/M Phase Transition via a Novel Let-7–HMGA2–Cyclin A2 Pathway. Yixuan Li, et al. Mol Cell Biol. 2015 Oct;35(20):3547-3565. PMC4573710, F12
Candidate Mus musculus genes, from OCR of the figure and alias matching: Hdac10, Hmga2, Ccna2

Caption: Proposed model of HDAC10 regulation in G2/M transition. Under basal conditions, HDAC10 binds to the let-7f-2/miR-98 promoter region and deacetylates histone H3. let-7 repression results in upregulation of HMGA2. HMGA2 interferes with E4F binding to the cyclin A2 promoter and activates cyclin A2 transcription. In HDAC10 knockdown cells, expression levels of let-7f and miR-98, which mediate HMGA2 mRNA degradation, increase. Loss of HMGA2 promotes E4F binding to the cyclin A2 promoter, inhibiting its transcription.
